Curated chemical-gene interactions, Comparative Toxicogenomics Database
Organism: Homo sapiens

Interactions in context:
- the compound inhibits the reaction [tetrachlorobenzoquinone results in increased secretion of IL1B protein] (PMID 30378427)

Compound: polyethylene glycol 1000 (MeSH C000595209)
